2,3-saturated fatty acyl-[ACP]s

SwissLipids class SLM:000508878.
Parent class: Fatty acyl-[ACP]s
ChEBI: CHEBI:78785
Lipid structures in the class: 1